Pathway: proteasomal Pup-dependent pathway
Organism: Parafrankia sp. (strain EAN1pec)

Class: Protein degradation

Member: Proteasome-associated ATPase, gene arc (Franean1_4882), UniProt A8LH57
  Function: ATPase which is responsible for recognizing, binding, unfolding and translocation of pupylated proteins into the bacterial 20S proteasome core particle. May be essential for opening the gate of the 20S proteasome via an interaction with its C-terminus, thereby allowing substrate entry and access to the site of proteolysis. Thus, the C-termini of the proteasomal ATPase may function like a 'key in a lock' to induce gate opening and therefore regulate proteolysis.
  Evidence for the pathway: by sequence model
Member: Pup--protein ligase, gene pafA (Franean1_4874), UniProt A8LH49, EC 6.3.1.19
  ATP + [prokaryotic ubiquitin-like protein]-L-glutamate + [protein]-L-lysine = ADP + phosphate + N(6)-([prokaryotic ubiquitin-like protein]-gamma-L-glutamyl)-[protein]-L-lysine.
  Evidence for the pathway: by sequence model
Member: Proteasome subunit alpha, gene prcA (Franean1_4878), UniProt A8LH53
  Regulation: The formation of the proteasomal ATPase ARC-20S proteasome complex, likely via the docking of the C-termini of ARC into the intersubunit pockets in the alpha-rings, may trigger opening of the gate for substrate entry. Interconversion between the open-gate and close-gate conformations leads to a dynamic regulation of the 20S proteasome proteolysis activity.
  Location: Cytoplasm
  Function: Component of the proteasome core, a large protease complex with broad specificity involved in protein degradation.
  Evidence for the pathway: by sequence model
Member: Proteasome subunit beta, gene prcB (Franean1_4879), UniProt A8LH54, EC 3.4.25.1
  Cleavage of peptide bonds with very broad specificity.
  Regulation: The formation of the proteasomal ATPase ARC-20S proteasome complex, likely via the docking of the C-termini of ARC into the intersubunit pockets in the alpha-rings, may trigger opening of the gate for substrate entry. Interconversion between the open-gate and close-gate conformations leads to a dynamic regulation of the 20S proteasome proteolysis activity.
  Location: Cytoplasm
  Evidence for the pathway: by sequence model
Member: Prokaryotic ubiquitin-like protein Pup, gene pup (Franean1_4880), UniProt A8LH55
  Function: Protein modifier that is covalently attached to lysine residues of substrate proteins, thereby targeting them for proteasomal degradation. The tagging system is termed pupylation.
  Evidence for the pathway: by sequence model
